Reactions and enzymes of one metabolic pathway
1. L-isoleucine + 2-oxoglutarate = 3-methyl-2-oxopentanoate + L-glutamate
   enzyme: branched-chain-amino-acid transaminase (EC 2.6.1.42) [Homo sapiens BCAT1, BCAT2; Mus musculus Bcat1, Bcat2; Saccharomyces cerevisiae S288C BAT1, BAT2; Escherichia coli K-12 ilvE; Arabidopsis thaliana BCAT1, BCAT2, BCAT3, BCAT5, BCAT6; Bacillus subtilis subsp. subtilis str. 168 ilvE, ilvK]; 2-aminohexanoate transaminase (EC 2.6.1.67); (R)-amine:2-oxo acid transaminase (EC 2.6.1.B21)
   note: Also acts on L-leucine and L-valine.; natural substrates
   ids: KEGG R02199; MetaCyc BRANCHED-CHAINAMINOTRANSFERILEU-RXN; SABIO-RK 2171,9086; BRENDA BS356522,BS452227
2. (S)-3-Methyl-2-oxopentanoic acid + CoA + 2 Oxidized ferredoxin <=> (S)-2-Methylbutanoyl-CoA + CO2 + 2 Reduced ferredoxin + H+
   enzyme: 3-methyl-2-oxobutanoate dehydrogenase (ferredoxin) (EC 1.2.7.7)
   note: natural substrates, generic, protein
   ids: KEGG R08567; MetaCyc RXN-19503
3. ATP + 2-methylbutanoate + coenzyme A = diphosphate + AMP + (2S)-2-methylbutanoyl-CoA
   enzyme: acetate-CoA ligase (EC 6.2.1.1) [Homo sapiens ACSS1, ACSS2, ACSS3, DIP2A; Mus musculus Acss1, Acss2, Acss3, Dip2a; Saccharomyces cerevisiae S288C ACS1, ACS2; Escherichia coli K-12 acs; Arabidopsis thaliana ACS, AAE7; Bacillus subtilis subsp. subtilis str. 168 acsA]
   note: natural substrates
   ids: MetaCyc RXN-18448
Gene names in square brackets are Swiss-Prot proteins with that EC number.

Pathway: L-isoleucine biosynthesis V (MetaCyc pathway; reactions matched in BKMS-react)